Central Metabolism in Methanosarcina barkeri str. Fusaro
Subsystem of iAF692, a genome-scale metabolic model of Methanosarcina barkeri str. Fusaro. It holds 51 reactions and 67 genes.

1. 2PGK, EC 2.7.2.-
   D-Glycerate 2-phosphate + ATP → 2 3 Disphospho D glycerate + ADP + H+  (cytosol)

2. CDPGS, EC 4.6.1.-
   2 3 Disphospho D glycerate + ATP + H+ → ADP + Cyclic 2,3-bisphospho-D-glycerate + Phosphate  (cytosol)

3. CDPGH
   Cyclic 2,3-bisphospho-D-glycerate + H2O → 2 3 Disphospho D glycerate + 2 H+  (cytosol)

4. Diphosphoglycerate phosphatase (DPGase)
   2 3 Disphospho D glycerate + H2O → 3-Phospho-D-glycerate + Phosphate  (cytosol)

5. Acylphosphatase (2) (ACYP_2), EC 3.6.1.7
   Acetyl phosphate + H2O → Acetate + H+ + Phosphate  (cytosol)
   Genes: Mbar_A3282

6. Trans-aconitate methyltransferase (ACONMT), EC 2.1.1.144
   Trans-Aconitate + S-Adenosyl-L-methionine → E-3-carboxy-2-pentenedioate 6-methyl ester + S-Adenosyl-L-homocysteine  (cytosol)
   Genes: Mbar_A3635

7. ALCD20y, EC 1.1.1.80
   2-Propanol + Nicotinamide adenine dinucleotide phosphate ⇌ Acetone + H+ + Nicotinamide adenine dinucleotide phosphate - reduced  (cytosol)
   Genes: Mbar_A0784 or (Mbar_A0771 or Mbar_A2344)

8. Alcohol dehydrogenase (ethanol, NADP) (ALCD2y), EC 1.1.1.71, 1.1.1.21, 1.1.1.2, 1.1.1.1, 1.1.1.184
   Ethanol + Nicotinamide adenine dinucleotide phosphate ⇌ Acetaldehyde + H+ + Nicotinamide adenine dinucleotide phosphate - reduced  (cytosol)
   Genes: Mbar_A0784 or (Mbar_A0771 or Mbar_A2344)

9. Aldehyde dehydrogenase (acetaldehyde, NAD) (ALDD2x), EC 1.2.1.3, 1.2.1.5
   Acetaldehyde + H2O + Nicotinamide adenine dinucleotide → Acetate + 2 H+ + Nicotinamide adenine dinucleotide - reduced  (cytosol)
   Genes: Mbar_A2387

10. Aldehyde dehydrogenase  formaldehyde  NAD (ALDD1), EC 1.2.1.46
   Formaldehyde + H2O + Nicotinamide adenine dinucleotide → Formate + 2 H+ + Nicotinamide adenine dinucleotide - reduced  (cytosol)
   Genes: Mbar_A0775 and Mbar_A0774

11. Formate dehydrogenase (FDH), EC 1.2.1.2
   Formate + Nicotinamide adenine dinucleotide → CO2 + Nicotinamide adenine dinucleotide - reduced  (cytosol)
   Genes: Mbar_A1562 and Mbar_A1561

12. D Fructose 1 phosphate D glyceraldehyde 3 phosphate lyase (FBA2), EC 4.1.2.13
   D-Fructose 1-phosphate ⇌ Dihydroxyacetone phosphate + D-Glyceraldehyde  (cytosol)
   Genes: Mbar_A2224 or Mbar_A0753 or Mbar_A0176

13. L-fuculose 1-phosphate aldolase (FCLPA), EC 4.1.2.17
   L-Fuculose 1-phosphate ⇌ Dihydroxyacetone phosphate + L-Lactaldehyde  (cytosol)
   Genes: Mbar_A1249

14. Galactose 1 phosphate uridylyltransferase (GALT), EC 2.7.7.10, 2.7.7.64
   Alpha-D-Galactose 1-phosphate + H+ + UTP ⇌ Diphosphate + UDPgalactose  (cytosol)
   Genes: Mbar_A0295

15. UDPglucose 4-epimerase (UDPG4E), EC 5.1.3.2
   UDPglucose ⇌ UDPgalactose  (cytosol)
   Genes: Mbar_A0021 or Mbar_A1144 or Mbar_A1122

16. Hexokinase (D-fructose:ATP) (HEX7), EC 2.7.1.1, 2.7.1.4
   ATP + D-Fructose → ADP + D-Fructose 6-phosphate + H+  (cytosol)
   Genes: Mbar_A2838

17. Mannose-6-phosphate isomerase (MAN6PI), EC 5.3.1.8
   D-Mannose 6-phosphate ⇌ D-Fructose 6-phosphate  (cytosol)
   Genes: Mbar_A3140

18. Transaldolase (TALA), EC 2.2.1.2
   Glyceraldehyde 3-phosphate + Sedoheptulose 7-phosphate ⇌ D-Erythrose 4-phosphate + D-Fructose 6-phosphate  (cytosol)

19. Transketolase (TKT2), EC 2.2.1.1
   D-Erythrose 4-phosphate + D-Xylulose 5-phosphate ⇌ D-Fructose 6-phosphate + Glyceraldehyde 3-phosphate  (cytosol)

20. Transketolase (TKT1), EC 2.2.1.1
   Alpha-D-Ribose 5-phosphate + D-Xylulose 5-phosphate ⇌ Glyceraldehyde 3-phosphate + Sedoheptulose 7-phosphate  (cytosol)

21. Malic enzyme (NAD) (ME1), EC 1.1.1.38, 1.1.1.39
   L-Malate + Nicotinamide adenine dinucleotide ⇌ CO2 + Nicotinamide adenine dinucleotide - reduced + Pyruvate  (cytosol)
   Genes: Mbar_A3045

22. POR2
   Coenzyme A + 2 Ferredoxin (oxidized) 2[4Fe-4S] + Pyruvate ⇌ Acetyl-CoA + CO2 + 2 Ferredoxin (reduced) 2[4Fe-4S] + H+  (cytosol)
   Genes: Mbar_A1000 and Mbar_A1001 and (Mbar_A3180 or Mbar_A0999) and Mbar_A1002

23. POR3
   2-Oxobutanoate + Coenzyme A + 2 Ferredoxin (oxidized) 2[4Fe-4S] ⇌ CO2 + 2 Ferredoxin (reduced) 2[4Fe-4S] + H+ + Propanoyl-CoA  (cytosol)
   Genes: (Mbar_A1000 and Mbar_A1001 and (Mbar_A3180 or Mbar_A0999) and Mbar_A1002) or (Mbar_A2175 and Mbar_A2174 and Mbar_A2173)

24. VOR
   3-Methyl-2-oxobutanoate + Coenzyme A + 2 Ferredoxin (oxidized) 2[4Fe-4S] ⇌ CO2 + 2 Ferredoxin (reduced) 2[4Fe-4S] + H+ + Isobutyryl-CoA  (cytosol)
   Genes: Mbar_A2175 and Mbar_A2174 and Mbar_A2173

25. Acetate-CoA ligase (ADP-forming) (ACCOAL), EC 6.2.1.13
   ATP + Coenzyme A + Propionate (n-C3:0) ⇌ ADP + Phosphate + Propanoyl-CoA  (cytosol)
   Genes: Mbar_A3662

26. Pyruvate,phosphate dikinase. (PPDK), EC 2.7.9.1
   ATP + Phosphate + Pyruvate → AMP + H+ + Phosphoenolpyruvate + Diphosphate  (cytosol)
   Genes: Mbar_A1396

27. UDP-N-acetylglucosamine 1-carboxyvinyltransferase (UAGCVT), EC 2.5.1.7
   Phosphoenolpyruvate + UDP-N-acetyl-D-glucosamine → Phosphate + UDP-N-acetyl-3-O-(1-carboxyvinyl)-D-glucosamine  (cytosol)
   Genes: Mbar_A0022

28. UDP-N-acetylenolpyruvoylglucosamine reductase (UAPGR), EC 1.3.1.98
   H+ + Nicotinamide adenine dinucleotide phosphate - reduced + UDP-N-acetyl-3-O-(1-carboxyvinyl)-D-glucosamine → Nicotinamide adenine dinucleotide phosphate + UDP-N-acetylmuramate  (cytosol)
   Genes: Mbar_A0023

29. HSPMS, EC 2.5.1.44
   2 Putrescine → Sym-Homospermidine + Ammonium  (cytosol)
   Genes: Mbar_A2685

30. Mannose-1-phosphate guanylyltransferase (GDP) (MAN1PT2), EC 2.7.7.22
   GDP + H+ + D-Mannose 1-phosphate ⇌ GDP-D-mannose + Phosphate  (cytosol)
   Genes: Mbar_A0229 or Mbar_A1937

31. GDP-D-mannose dehydratase (GMAND), EC 4.2.1.47
   GDP-D-mannose → GDP-4-dehydro-6-deoxy-D-mannose + H2O  (cytosol)
   Genes: Mbar_A0034

32. GDP-4-dehydro-6-deoxy-D-mannose epimerase (GDMANE), EC 5
   GDP-4-dehydro-6-deoxy-D-mannose → GDP-4-oxo-L-fucose  (cytosol)
   Genes: Mbar_A0037 or Mbar_A0035

33. GDP-4-oxo-L-fucose reductase (GOFUCR), EC 1.1.1.271
   GDP-4-oxo-L-fucose + H+ + Nicotinamide adenine dinucleotide phosphate - reduced → GDP-L-fucose + Nicotinamide adenine dinucleotide phosphate  (cytosol)
   Genes: Mbar_A0037 or Mbar_A0035

34. Ribokinase (RBK), EC 2.7.1.15
   ATP + D-Ribose → ADP + H+ + Alpha-D-Ribose 5-phosphate  (cytosol)
   Genes: Mbar_A2903

35. Ribulose-bisphosphate carboxylase (RBPC), EC 4.1.1.39
   CO2 + H2O + D-Ribulose 1,5-bisphosphate → 2 3-Phospho-D-glycerate + 2 H+  (cytosol)
   Genes: Mbar_A0902

36. Ribulose 5-phosphate 3-epimerase (RPE), EC 5.1.3.1
   D-Ribulose 5-phosphate ⇌ D-Xylulose 5-phosphate  (cytosol)

37. Phosphoglycolate phosphatase (PGLYCP), EC 3.1.3.18
   2-Phosphoglycolate + H2O → Glycolate + Phosphate  (cytosol)
   Genes: Mbar_A2726 or Mbar_A2894

38. Phosphomannomutase (PMANM), EC 5.4.2.8
   D-Mannose 1-phosphate ⇌ D-Mannose 6-phosphate  (cytosol)
   Genes: Mbar_A2225 or Mbar_A0721

39. Inorganic diphosphatase (PPA), EC 3.6.1.1
   H2O + Diphosphate → H+ + 2 Phosphate  (cytosol)
   Genes: Mbar_A1481 or Mbar_A3712

40. Propionate kinase (PPAKr), EC 2.7.2.15
   ADP + Propanoyl phosphate ⇌ ATP + Propionate (n-C3:0)  (cytosol)
   Genes: Mbar_A1820

41. Acetyl-CoA synthase (propionate) (ACS2), EC 6.2.1.17
   ATP + Coenzyme A + Propionate (n-C3:0) → AMP + Propanoyl-CoA + Diphosphate  (cytosol)
   Genes: Mbar_A2172

42. Glucan 1 4 alpha glucosidase (GLCGSD)
   Glycogen + H2O → D-Glucose  (cytosol)
   Genes: Mbar_A2517 or (Mbar_A0540 or Mbar_A1916)

43. Glycogen phosphorylase (GLCP)
   Glycogen + Phosphate → D-Glucose 1-phosphate  (cytosol)
   Genes: (Mbar_A1369 or Mbar_A3653) or Mbar_A3640 or Mbar_A2997

44. UTP-glucose-1-phosphate uridylyltransferase (irreversible) (GALUi), EC 2.7.7.9, 2.7.7.64
   D-Glucose 1-phosphate + H+ + UTP → Diphosphate + UDPglucose  (cytosol)
   Genes: Mbar_A1121 or Mbar_A2905

45. Glycogen synthase  UDPGlc (GLCS2)
   UDPglucose → Glycogen + H+ + UDP  (cytosol)
   Genes: Mbar_A0296

46. UDPglucose 6-dehydrogenase (UDPGD), EC 1.1.1.22
   H2O + 2 Nicotinamide adenine dinucleotide + UDPglucose ⇌ 3 H+ + 2 Nicotinamide adenine dinucleotide - reduced + UDP-D-glucuronate  (cytosol)
   Genes: Mbar_A1120 or Mbar_A1119

47. Phosphoglucomutase (PGMT), EC 5.4.2.2, 5.4.2.8, 5.4.2.5
   D-Glucose 1-phosphate ⇌ D-Glucose 6-phosphate  (cytosol)
   Genes: Mbar_A0192 or Mbar_A0742

48. G6PDH3
   Coenzyme ferredoxin 420-2 (oxidized) + D-Glucose 6-phosphate → 6-phospho-D-glucono-1,5-lactone + Coenzyme ferredoxin 420-2 (reduced)  (cytosol)
   Genes: Mbar_A0420

49. Myo Inositol 1 phosphate synthase (MI1PS), EC 5.5.1.4
   D-Glucose 6-phosphate → 1D-myo-Inositol 1-phosphate  (cytosol)
   Genes: Mbar_A1040

50. Myo-inositol 1-phosphatase (MI1PP), EC 3.1.3.25
   H2O + 1D-myo-Inositol 1-phosphate → Myo-Inositol + Phosphate  (cytosol)
   Genes: Mbar_A2190

51. Inositol 2-dehydrogenase (INS2D), EC 1.1.1.18
   Myo-Inositol + Nicotinamide adenine dinucleotide → 2-Inosose + H+ + Nicotinamide adenine dinucleotide - reduced  (cytosol)
   Genes: Mbar_A1138

Genes: Mbar_A2172, Mbar_A3282, Mbar_A3662, Mbar_A3635, Mbar_A0784, Mbar_A0771, Mbar_A2344, Mbar_A0775, Mbar_A0774, Mbar_A2387, Mbar_A2224, Mbar_A0753, Mbar_A0176, Mbar_A1249, Mbar_A1562, Mbar_A1561, Mbar_A2517, Mbar_A0540, Mbar_A1916, Mbar_A1369, Mbar_A3653, Mbar_A3640, Mbar_A2997, Mbar_A0296, Mbar_A0420, Mbar_A0295, Mbar_A1121, Mbar_A2905, Mbar_A0037, Mbar_A0035, Mbar_A2838, Mbar_A3045, Mbar_A2685, Mbar_A1138, Mbar_A2190, Mbar_A0034, Mbar_A1040, Mbar_A0229, Mbar_A1937, Mbar_A3140, Mbar_A2903, Mbar_A0902, Mbar_A2726, Mbar_A2894, Mbar_A0192, Mbar_A0742, Mbar_A2225, Mbar_A0721, Mbar_A1000, Mbar_A1001, Mbar_A3180, Mbar_A0999, Mbar_A1002, Mbar_A2175, Mbar_A2174, Mbar_A2173, Mbar_A1481, Mbar_A3712, Mbar_A1820, Mbar_A1396, Mbar_A0022, Mbar_A0023, Mbar_A0021, Mbar_A1144, Mbar_A1122, Mbar_A1120, Mbar_A1119